Organism: Halalkalibacterium halodurans (strain ATCC BAA-125 / DSM 18197 / FERM 7344 / JCM 9153 / C-125) (Bacillus halodurans)

Member: Phosphatidylglycerol--prolipoprotein diacylglyceryl transferase, gene lgt (BH3589), UniProt Q9K6Y5, EC 2.5.1.145
  L-cysteinyl-[prolipoprotein] + a 1,2-diacyl-sn-glycero-3-phospho-(1'-sn-glycerol) = an S-1,2-diacyl-sn-glyceryl-L-cysteinyl-[prolipoprotein] + sn-glycerol 1-phosphate + H(+) [RHEA:56712]
  Location: Cell membrane; Multi-pass membrane protein
  Evidence for the pathway: by sequence model

Pathway: lipoprotein biosynthesis (diacylglyceryl transfer) (protein modification) in Halalkalibacterium halodurans (strain ATCC BAA-125 / DSM 18197 / FERM 7344 / JCM 9153 / C-125) (Bacillus halodurans).
